Regulation of balanced LPS and phospholipid biosynthesis: R-3-hydroxymyristoyl-ACP serves as a common metabolic precursor for the LpxC–dependent LPS biosynthesis and the FabZ-mediated phospholipid biosynthesis
Regulation of the First Committed Step in Lipopolysaccharide Biosynthesis Catalyzed by LpxC Requires the Essential Protein LapC (YejM) and HslVU Protease. Daria Biernacka, et al. Int J Mol Sci. 2020 Dec;21(23):9088. PMC7730581, F1

Model of regulation of balanced LPS and phospholipid biosynthesis: R-3-hydroxymyristoyl-ACP serves as a common metabolic precursor for the LpxC–dependent LPS biosynthesis and the FabZ-mediated phospholipid biosynthesis. LpxC stability is regulated by previously established FtsH/LapB and, from this study, via the negative regulation by LapC counteracting the LapB/FtsH pathway and also at high temperature by HslVU proteolysis of LpxC.
